Curated chemical-gene interactions, Comparative Toxicogenomics Database
Organism: Cavia porcellus

Effects on cell and tissue processes:
- [VX-agent affects metabolic process] which results in increased abundance of the compound, in Plasma (PMID 32720192)

Compound: Aconitic Acid (MeSH D000156)
